Correolide
KEGG compound C13849

[Properties]
Formula: C40H52O16
Exact mass: 788.3255
Mol weight: 788.8313

[Cross-references]
PubChem: 854094
ChEBI: 34654
NIKKAJI: J1.753.975B
